One subsystem of Rienksma2014 - Genome-scale constraint-based metabolic model of M.tuberculosis (BioModels MODEL1411110000), a genome-scale metabolic model of Mycobacterium tuberculosis: 31 reactions and 24 genes.

- Orthophosphate + Thymidine <=> Thymine + 2-Deoxy-D-ribose 1-phosphate in the cytoplasm. R01570 (EC 2.4.2.4), encoded by Rv3314c.
- ATP + UDP <=> ADP + UTP in the cytoplasm. R00156 (EC 2.7.4.6), encoded by Rv2445c.
- ATP + NH3 + UTP => ADP + Orthophosphate + CTP in the cytoplasm. R00571 (EC 6.3.4.2), encoded by Rv1699.
- ATP + CDP <=> ADP + CTP in the cytoplasm. R00570 (EC 2.7.4.6), encoded by Rv2445c.
- ATP + H2O + L-Glutamine + UTP => ADP + Orthophosphate + L-Glutamate + CTP in the cytoplasm. R00573 (EC 6.3.4.2), encoded by Rv1699.
- 2 ATP + H2O + L-Glutamine + Carbonic acid => 2 ADP + Orthophosphate + L-Glutamate + Carbamoyl phosphate in the cytoplasm. R00575 (EC 6.3.5.5), encoded by Rv1383 and Rv1384.
- L-Aspartate + Carbamoyl phosphate => Orthophosphate + N-Carbamoyl-L-aspartate in the cytoplasm. R01397 (EC 2.1.3.2), encoded by Rv1380.
- N-Carbamoyl-L-aspartate <=> H2O + (S)-Dihydroorotate in the cytoplasm. R01993 (EC 3.5.2.3), encoded by Rv1381.
- Fumarate + (S)-Dihydroorotate => Succinate + Orotate in the cytoplasm. R01867 (EC 1.3.98.1), encoded by Rv2139.
- Orotate + 5-Phospho-alpha-D-ribose 1-diphosphate => Diphosphate + Orotidine 5-phosphate in the cytoplasm. R01870 (EC 2.4.2.10), encoded by Rv0382c.
- Orotidine 5-phosphate => CO2 + UMP in the cytoplasm. R00965 (EC 4.1.1.23), encoded by Rv1385.
- Diphosphate + UMP <=> Uracil + 5-Phospho-alpha-D-ribose 1-diphosphate in the cytoplasm. R00966 (EC 2.4.2.9), encoded by Rv3309c.
- Uracil + D-Ribose 5-phosphate <=> H2O + Pseudouridine 5-phosphate in the cytoplasm. R01055 (EC 4.2.1.70), encoded by Rv2793c.
- H2O + NAD+ + Uracil <=> H+ + NADH + Barbiturate in the cytoplasm. R00976 (EC 1.17.99.4), no gene assigned.
- ATP + UMP <=> ADP + UDP in the cytoplasm. R00158 (EC 2.7.4.14), encoded by Rv1712.
- Oxygen + (S)-Dihydroorotate => Hydrogen peroxide + Orotate in the cytoplasm. PYRD1 (EC 1.3.98.1), encoded by Rv2139.
- H2O + Cytidine <=> NH3 + Uridine in the cytoplasm. R01878 (EC 3.5.4.5), encoded by Rv3315c.
- ATP + CMP <=> ADP + CDP in the cytoplasm. R00512 (EC 2.7.4.14), encoded by Rv1712.
- Thioredoxin + CDP => H2O + Thioredoxin disulfide + dCDP in the cytoplasm. R02024 (EC 1.17.4.1), encoded by Rv3051c and Rv3048c.
- ATP + dCDP => ADP + dCTP in the cytoplasm. R02326 (EC 2.7.4.6), encoded by Rv2445c.
- H2O + dCTP => NH3 + dUTP in the cytoplasm. R02325 (EC 3.5.4.13), encoded by Rv0321.
- ATP + dUDP <=> ADP + dUTP in the cytoplasm. R02331 (EC 2.7.4.6), encoded by Rv2445c.
- H2O + dUTP => Diphosphate + dUMP in the cytoplasm. R02100 (EC 3.6.1.23), encoded by Rv2697c.
- H+ + NADPH + dUMP + 5,10-Methylenetetrahydrofolate <=> NADP+ + dTMP + Tetrahydrofolate in the cytoplasm. R06613 (EC 2.1.1.148), encoded by Rv2754c.
- ATP + dTMP <=> ADP + dTDP in the cytoplasm. R02094 (EC 2.7.4.9), encoded by Rv3247c.
- ATP + dTDP <=> ADP + dTTP in the cytoplasm. R02093 (EC 2.7.4.6), encoded by Rv2445c.
- dUMP + 5,10-Methylenetetrahydrofolate <=> dTMP + Dihydrofolate in the cytoplasm. R02101 (EC 2.1.1.45), encoded by Rv2764c.
- H2O + dCTP => Diphosphate + dCMP in the cytoplasm. R01668 (EC 3.6.1.12), no gene assigned.
- ATP + dCMP <=> ADP + dCDP in the cytoplasm. R01665 (EC 2.7.4.14), encoded by Rv1712.
- H+ + NADPH + Thioredoxin disulfide => NADP+ + Thioredoxin in the cytoplasm. R02016 (EC 1.8.1.9), encoded by Rv3913.
- Thioredoxin + UDP => H2O + Thioredoxin disulfide + dUDP in the cytoplasm. R02018 (EC 1.17.4.1), encoded by (Rv3051c and Rv3048c) or (Rv0570 and Rv1981c).

Genes: Rv3247c, Rv3051c, Rv3048c, Rv0321, Rv2139, Rv3314c, Rv2793c, Rv3309c, Rv1712, Rv1385, Rv2445c, Rv3913, Rv1383, Rv1384, Rv2754c, Rv1380, Rv1381, Rv2697c, Rv1699, Rv3315c, Rv0570, Rv1981c, Rv2764c, Rv0382c

Subsystem: Pyrimidine metabolism